MNXR201531: reaction in the MetaNetX namespace

Reaction: reduced [NADPH--hemoprotein reductase] (MNXM1090405) + cordypyrone A (MNXM1376954) + O2 (MNXM735438) = oxidized [NADPH--hemoprotein reductase] (MNXM1090406) + cordypyrone B (MNXM1376955) + H2O (WATER)
Not balanced or not checked.

The same reaction in each source database:
- Rhea 71079: cordypyrone A + reduced [NADPH--hemoprotein reductase] + O2 = cordypyrone B + oxidized [NADPH--hemoprotein reductase] + H2O + H(+)
